# VRK1
Organism: Homo sapiens
Modification: phosphorylation
Protein name: Serine/threonine-protein kinase VRK1

Substrates and sites (the sources may list a subunit or partner of the modifying enzyme):
1. APC: Ser1279 [HPRD, PhosphoSite, phosphoELM]; Ser1392 [HPRD, PhosphoSite, phosphoELM]
2. ATF2: Ser44 [KEA; PMID 15105425, 1661585]; Thr55 [KEA, phosphoELM; PMID 15105425]; Ser62 [KEA, PhosphoSite, SIGNOR, Sparser, phosphoELM; PMID 15105425, 1661585, 92095966, 31799611]; Thr73 [HPRD, KEA, PhosphoNetworks, PhosphoSite, REACH, RLIMS-P, SIGNOR, Sparser, phosphoELM; PMID 15105425, 20140229, 26706601, 31799611]
3. BANF1: Thr2 [HPRD, PhosphoSite, REACH, Reactome, SIGNOR, Sparser, phosphoELM; PMID 16495336, 25899223, 28927264]; Thr3 [HPRD, PhosphoSite, REACH, Reactome, SIGNOR, Sparser, phosphoELM; PMID 16495336, 25899223, 28927264, 33744941]; Ser4 [HPRD, PhosphoSite, REACH, Reactome, SIGNOR, Sparser, phosphoELM; PMID 16371512, 16495336, 25899223, 28927264, 31164634, 33227657, 33744941]
4. BID: Thr105 [HPRD, PhosphoSite, phosphoELM]; Ser110 [HPRD, phosphoELM]
5. CDK5: Ser159 [HPRD, PhosphoSite, phosphoELM]
6. COIL: Ser184 [PhosphoSite, REACH, RLIMS-P, SIGNOR, Sparser, dbPTM; PMID 21920476, 26068304, 32365420]
7. CSNK1E: Ser323 [HPRD, PhosphoSite, phosphoELM]; Thr325 [HPRD, PhosphoSite, phosphoELM]; Thr334 [HPRD, PhosphoSite, phosphoELM]; Thr337 [HPRD, PhosphoSite, phosphoELM]; Ser368 [HPRD, PhosphoSite, phosphoELM]; Ser405 [HPRD, PhosphoSite, phosphoELM]; Thr407 [HPRD, PhosphoSite, phosphoELM]; Ser408 [HPRD, PhosphoSite, phosphoELM]
8. CTNNB1: Ser45 [HPRD, PhosphoSite, phosphoELM]
9. H2AC17: Thr121 [PhosphoSite]
10. H3C3: Thr4 [KEA, PhosphoSite, phosphoELM; PMID 17938195]; Ser11 [KEA, PhosphoSite, SIGNOR, phosphoELM; PMID 12082625, 15108802, 15249581, 17938195]
11. JUN: Ser63 [HPRD, KEA, PhosphoSite, REACH, RLIMS-P, SIGNOR, Sparser, phosphoELM; PMID 11896587, 11948398, 15302935, 15378002, 8137421, 8654373, 21386980, 26412148, 29029460]; Ser73 [HPRD, KEA, PhosphoNetworks, PhosphoSite, REACH, RLIMS-P, SIGNOR, Sparser, phosphoELM; PMID 11971971, 12531896, 15302935, 15378002, 8137421, 8654373, 21386980, 29029460]
12. NFATC3: Thr204 [HPRD, PhosphoSite, phosphoELM]; Ser207 [HPRD, PhosphoSite, phosphoELM]; Thr210 [HPRD, PhosphoSite, phosphoELM]; Ser211 [HPRD, PhosphoSite, phosphoELM]; Ser215 [HPRD, PhosphoSite, phosphoELM]
13. NR1I2: Ser350 [PhosphoSite, REACH, RLIMS-P, Sparser; PMID 28911860, 32266931]
14. PSEN2: Ser7 [HPRD, PhosphoSite, phosphoELM]; Ser9 [HPRD, PhosphoSite, phosphoELM]; Ser19 [HPRD, PhosphoSite, phosphoELM]
15. SLC18A2: Ser511 [HPRD, PhosphoSite, phosphoELM]; Ser513 [HPRD, PhosphoSite, phosphoELM]
16. TP53: Thr18 [HPRD, KEA, PhosphoSite, REACH, RLIMS-P, SIGNOR, Sparser, phosphoELM; PMID 10747897, 10951572, 11709713, 11883897, 10606744, 10673501, 11551930, 15542844, 12782311, 18286197, 18612383, 24126608, 24731990, 26412148, 26706601, 28927264, 29340707, 29679095, 31527692, 32724356, 33076429]
17. VRK1: Thr355 [HPRD, PhosphoSite, RLIMS-P, phosphoELM; PMID 11883897]; Ser376 [PhosphoSite]; Thr386 [PhosphoSite]
18. YWHAQ: Ser232 [HPRD, PhosphoSite, phosphoELM]